MUC1-C Oncoprotein as a Target in Breast Cancer; Activation of Signaling Pathways and Therapeutic Approaches
MUC1-C Oncoprotein as a Target in Breast Cancer; Activation of Signaling Pathways and Therapeutic Approaches. Donald W. Kufe. Oncogene. ;32(9):1073-1081. PMC3621754, F6

A. Schema for a MUC1-C/STAT1/3 auto-inductive loop involving activation of MUC1 and other STAT1/3-dependent genes. Figure modified from Khodarev et al., 2010 (). B. Model for the proposed effects of MUC1-C on activation of the NF-κB pathway through interactions with IKKβ-IKKγ and RelA in an auto-inductive loop. Figure modified from Ahmad et al., 2009 ().

Text mining of the figure suggests these Homo sapiens genes: STAT1, STAT3, MUC1, TRADD, TRAF2, RELA
